Pathway figure: p53 regulation of energy metabolism
Paper: The role of p53 in cell metabolism. Xing-ding Zhang, et al. Acta Pharmacol Sin. 2010 Sep;31(9):1208-1212. PMC4002322, F2
Possible Homo sapiens genes, matched automatically to the figure's text: HK2, TIGAR, GLS2, SCO2

Caption: p53 regulation of energy metabolism. p53 regulates energy metabolism through target proteins that is directly or indirectly involved in energy metabolic pathways. p53 inhibits the expression of the glucose transporters GLUT1 and GLUT4, resulting decrease of the levels of phosphoglycerate mutase (PGM), an enzyme in glycolytic pathway, while increase the expression of TP53-induced glycolysis and apoptosis regulator (TIGAR). TIGAR diverts glucose to an alternative pathway, the pentose phosphate pathway (PPP), which leads to the production of nicotinamide adenine dinucleotide phosphate (NADPH). NADPH is used for the removal of reactive oxygenspecies (ROS). Mutant p53 has been found to activate expression of hexokinase 2 (HK2), which is an important enzyme involving in glycolysis. p53 induces GLS2 to enhance mitochondrial respiration by increasing the production of glutamate and α-ketoglutarate. p53 targets another gene named synthesis of cytochrome c oxidase 2 (SCO2). SCO2 regulates the cytochrome c oxidase complex, which is essential for mitochondrial respiration and utilization of oxygen to produce energy (ATP). The end-product of glycolysis, pyruvate, enters the tricarboxylic acid (TCA) cycle located within the mitochondria.
